Reaction: 1,5-anhydro-D-fructose + H(+) + 4-nitrophenol = 4-nitrophenyl beta-D-glucoside
Mass and charge balanced.
Compounds:
- 1,5-anhydro-D-fructose (MNXM1060; chebi:16715), C6H10O5, charge 0, SMILES O=C1CO[C@H](CO)[C@@H](O)[C@@H]1O
- H(+) (MNXM1; mnx:PROTON), H, charge 1, SMILES [H+]
- 4-nitrophenol (MNXM526; chebi:57917), C6H4NO3, charge -1, SMILES O=[N+]([O-])C1=CC=C([O-])C=C1
- 4-nitrophenyl beta-D-glucoside (MNXM731468; chebi:90259), C12H15NO8, charge 0, SMILES O=[N+]([O-])C1=CC=C(O[C@@H]2O[C@H](CO)[C@@H](O)[C@H](O)[C@H]2O)C=C1

The same reaction in each source database:
- SABIO-RK: p-Nitrophenyl-alpha-D-glucoside = 1,5-Anhydro-D-fructose + p-Nitrophenol

Names: exo-(1->4)-alpha-D-glucan lyase
EC numbers: 4.2.2.13 (exo-(1->4)-alpha-D-glucan lyase)
Source identifiers: SABIO-RK 8007
MetaNetX MNXR133619
